A biotransformation pathway from the EAWAG-SOIL package
Chlorate was stoichiometrically converted to chloride through chlorite under aerobic conditions. No chlorite was determined during the incubation whatever the tested soil showing an immediate reduction into chloride. The dissipation of the parent is linked to the presence of reducing agents like nitrogen compounds.

Pathway: Sodium Chlorate (enviPath, EAWAG-SOIL).